T-box(Thr) regulon
Clostridium butyricum 5521, RegPrecise 3

Biological process: Amino acid metabolism
Effector: Thr-tRNA
Regulator family: RF00230
Regulog: T-box(Thr) - Clostridiaceae
Regulator type: RNA regulatory element
Size: 2 genes in 2 operons
Method: comparative genomics reconstruction; positions are relative to the first gene's start codon

Regulated operons:
Operon thrZ
  Element: TATAGGCAATGAAAG... at -314 (score 99.1)
  thrZ (CBY_1429): Threonyl-tRNA synthetase (EC 6.1.1.3)
Operon thrS
  Element: AGATAACACGTTGAT... at -376 (score 57)
  thrS (CBY_3005): Threonyl-tRNA synthetase (EC 6.1.1.3)
